Revisiting the PD-1 pathway
Revisiting the PD-1 pathway. Nikolaos Patsoukis, et al. Sci Adv. 2020 Sep;6(38):eabd2712. PMC7500922, Fig. 1

(A) In the endoplasmic reticulum (ER), PD-1 is glycosylated at residues N49 and N74, which are subsequently fucosylated (red triangle) in the Golgi apparatus, resulting in sustained expression of PD-1 at the cell membrane and transmission of inhibitory signals. Genetic depletion or pharmacologic inhibition of Fut8 fucosyltransferase decreases PD-1 fucosylation, expression, and inhibitory signaling, resulting in increased T cell activation. (B) FBXO38 ubiquitin ligase mediates a K48-linked ubiquitination of PD-1 at K233, resulting in PD-1 internalization and proteasomal degradation. Genetic ablation or down-regulation of FBXO38 results in increased PD-1 expression, leading to enhanced inhibitory signaling and T cell suppression. (C) Expression of PD-L1 in tumor cells is stabilized by glycosylation. This is antagonized by GSK3β, which binds to the nonglycosylated form of PD-L1, leading to phosphorylation at T180 and S184, and β-TrCP–mediated PD-L1 ubiquitination and proteasomal degradation. EGFR-mediated signals inhibit GSK3β-mediated PD-L1 phosphorylation and degradation and promote PD-L1 stabilization and immunosuppressive function. Antibodies targeting glycosylated PD-L1 (anti–gPD-L1) block interaction with PD-1 and induce PD-L1 internalization and degradation. (D) In cancer cells, TNFR (TNF receptor)–mediated signaling results in IKKβ (inhibitor of nuclear factor κB kinase β)–mediated p65 activation and nuclear translocation, leading to transcription of CSN5, which stabilizes PD-L1 by direct deubiquitination or by inhibiting PD-L1 ubiquitination, resulting in enhanced immunosuppressive activity. CMTM4/6 associates with PD-L1 at the cell surface, reducing its ubiquitination and increasing the half-life of PD-L1 protein.

Possible Homo sapiens genes, matched automatically to the figure's text: PDCD1, POLI, TOE1
